ADAMTS4: pathway-derived functional interactions
Reactome functional interaction network. Organism: Homo sapiens.

ADAMTS4 acts on [catalysis] ACAN, BCAN.